KRT10 (keratin 10)
Signalling relations curated in SPIKE. Organism: Homo sapiens.

Interacts with: TJP1 (Y2H) [PMID 16944923, 17145710]; NFKB2 (IP) [PMID 14743216]; PRIM1 [PMID 14743216]; SMAD3 (Y2H) [PMID 15527767, 17145710]